hsa-miR-223-3p
Homo sapiens, miRTarBase

Content: experimentally tested microRNA to target interactions; genes are those of the organism named

Repressed targets with strong evidence (60):
- CFTR (CF transmembrane conductance regulator): Luciferase reporter assay, qRT-PCR; PMID 23436935, 32059764
- STAT3 (signal transducer and activator of transcription 3): qRT-PCR, Western blot; PMID 26348153
- CARM1 (coactivator associated arginine methyltransferase 1): ChIP-seq, Flow, Luciferase reporter assay, qRT-PCR, Western blot (site gggcccgccccgcggacugacag); PMID 24332853
- ITGB1 (integrin subunit beta 1): Luciferase reporter assay (site AGGGACUGACAGAAG); PMID 38040672
- CXCL2 (C-X-C motif chemokine ligand 2): Luciferase reporter assay (site gggggugggGACAAAUAGAUG); PMID 24084739
- LIF (LIF interleukin 6 family cytokine): Luciferase reporter assay, Western blot; Luciferase reporter assay, Western blot, qrt-pcr; PMID 22080513, 32765695
- LMO2 (LIM domain only 2): Luciferase reporter assay, qRT-PCR, Western blot (site CAGCCCAUCCAUAGUAACUGACA); Reporter assay; Luciferase reporter assay, Next Generation Sequencing (NGS), qRT-PCR, RNA-binding protein immunoprecipitation, Western blot (site CCAUAGUAACUGACA, CCAUAGUUUGACUGU); Luciferase reporter assay, qRT-PCR, Western blot, Other, Reporter assay, Next Generation Sequencing (NGS), RNA-binding protein immunoprecipitation; PMID 19278969, 19017354, 28303002, 20029422
- ZEB1 (zinc finger E-box binding homeobox 1): Luciferase reporter assay; PMID 27744452
- CYB5A (cytochrome b5 type A): Luciferase reporter assay, qRT-PCR, Western blot (site uggacacGGGAGAAAAGAAGCCAUUGCUAACUACUUCAACUGACAgaaaccu ); PMID 24078287
- CAPRIN1 (cell cycle associated protein 1): Luciferase reporter assay, qRT-PCR, Western blot; PMID 23953883
- EPB41L3 (erythrocyte membrane protein band 4.1 like 3): Luciferase reporter assay, Western blot (site ucccucuucuaacccaacugacu); PMID 21628394
- SKIL (SKI like proto-oncogene): Luciferase reporter assay, Microarray, qRT-PCR, Western blotting (site UUCAUCUGUGUAUUACUGACA); PMID 31712567
- CDK2 (cyclin dependent kinase 2): Flow, Luciferase reporter assay, qRT-PCR, Western blot; PMID 24137330
- SP1 (Sp1 transcription factor): Luciferase reporter assay; PMID 24324762
- FBXW7 (F-box and WD repeat domain containing 7): Luciferase reporter assay, qRT-PCR, Western blot (site AUGGAUGAACGUACAUCGUAAAACUGACA); Luciferase reporter assay; Flow, Luciferase reporter assay, qRT-PCR, Western blot (site GAGAUGACAAACCAUAACUGACA, GAGAUGACAAACCAUCCAGUCAA); Flow, Luciferase reporter assay, Microarray, qRT-PCR, Western blot; qRT-PCR, Western blot; PMID 22270966, 24324762, 25888377, 25159729, 28000896
- MAFB (MAF bZIP transcription factor B): Luciferase reporter assay, Microarray, qRT-PCR, Western blot; PMID 26055874
- CDC27 (cell division cycle 27): Luciferase reporter assay; PMID 24324762
- NLRP3 (NLR family pyrin domain containing 3): Luciferase reporter assay, qRT-PCR, Western blot; Luciferase reporter assay, Western blotting, qRT-PCR, ELISA; Luciferase reporter assay, Western blotting, qRT-PCR (site GCUAUCUUUCUAUUAACUGACC); PMID 28302726, 33650318, 32090515, 37359091
- POLR3G (RNA polymerase III subunit G): Luciferase reporter assay; PMID 24324762
- ARTN (artemin): Luciferase reporter assay, qRT-PCR, Western blot; PMID 21453483
- SP3 (Sp3 transcription factor): Luciferase reporter assay, Western blot; PMID 22080513
- SEMA3A (semaphorin 3A): qRT-PCR, Western blot; PMID 26348153
- E2F1 (E2F transcription factor 1): Luciferase reporter assay, Western blot (site GAAAGUGAGGGAGGGAGACAGACUGACUU, GAAAGUGAGGGAGGGAGACAGCCCGCCUU); PMID 20029046
- CCL3 (C-C motif chemokine ligand 3): Luciferase reporter assay (site AUGACAAAGUCAUGAACUGACA); PMID 24084739
- CHUK (component of inhibitor of nuclear factor kappa B kinase complex): Luciferase reporter assay, qRT-PCR, Western blot (site CUUGCAAUCUAAUCUGAACUGACC, CUUGCAAUCUAAUCACCCAGCUGC); Luciferase reporter assay, qRT-PCR, Western blot, Other; PMID 20711193, 33688203
- PARP1 (poly(ADP-ribose) polymerase 1): Luciferase reporter assay, Microarray, qRT-PCR, Western blot; PMID 23757351
- STAT5A (signal transducer and activator of transcription 5A): Luciferase reporter assay, qRT-PCR (site AGUAAGGCUGUGUACACUGACAC); PMID 24400121
- ATM (ATM serine/threonine kinase): Luciferase reporter assay, qRT-PCR, Western blot (site CCGTGGGTTAATGA--GACTGGCA); PMID 24606854
- HAX1 (HCLS1 associated protein X-1): Luciferase reporter assay, qRT-PCR, Western blot; PMID 27618431
- HSP90B1 (heat shock protein 90 beta family member 1): Luciferase reporter assay (site aaauuuguacuauuuaacugacu); Luciferase reporter assay, Western blot (site AACTGACT, AACTAT); PMID 23208072, 25880332
- NFIA (nuclear factor I A): Luciferase reporter assay; Luciferase reporter assay, qRT-PCR, Western blot, Reporter assay (site UUUGACAGAAACUGACA, UUUGACAGCCCGCACGC); Luciferase reporter assay, Microarray, qRT-PCR, Western blot, Other, Reporter assay (site GUCUGUUUUGACAGAAACUGACA); Luciferase reporter assay, Microarray, qRT-PCR, Western blot, Other, Reporter assay; PMID 17996649, 16325577, 33932136, 20029422
- S1PR1 (sphingosine-1-phosphate receptor 1): Luciferase reporter assay, Western blotting, Immunofluorescence, qRT-PCR; PMID 33574820
- STAT1 (signal transducer and activator of transcription 1): Luciferase reporter assay, qRT-PCR, Western blot (site AGUAGAAAAAGCAGUAACUGACA, UUUUCCUUCCUUAUCACUGACAC); PMID 26025667
- FOXO3 (forkhead box O3): Luciferase reporter assay; Luciferase reporter assay, westernblotting, qrt-pcr (site CAAAGCAGACCCUCAAACUGACA); PMID 24324762, 31695022
- TOX (thymocyte selection associated high mobility group box): Immunohistochemistry, Luciferase reporter assay, qRT-PCR, Western blot; PMID 24304814
- SCARB1 (scavenger receptor class B member 1): Luciferase reporter assay (site GUCAGUUU); PMID 23459944
- ECT2 (epithelial cell transforming 2): Luciferase reporter assay, Western blot (site uucuGUUUUAAUAGUUAACUGACu, uucuGUUUUAAUAGUUUUGACUGu); PMID 23601845
- IGF1R (insulin like growth factor 1 receptor): Luciferase reporter assay, Western blot (site CCCUGCCCAAACCCUUAACUGACAUG, CCCUGCCCAAACCCUUAAGACACAUG); qRT-PCR, Western blot; Microarray, QRTPCR, Western blot; Luciferase reporter assay; Luciferase reporter assay, Western blot, qRT-PCR, Microarray, QRTPCR (site CCUGCCCAAACCCUUAACUGACA); PMID 22073238, 24307738, 24816316, 24324762, 31450504
- PTBP2 (polypyrimidine tract binding protein 2): Luciferase reporter assay, qRT-PCR (site GUGGCAGUUUUCUAAAACUGACA, GUGGCAGUUUUCUAAAACACUCA); PMID 23174904
- TAL1 (TAL bHLH transcription factor 1, erythroid differentiation factor): ChIP-seq, Microarray, Western blot (site GUCAGUU); PMID 23857984
- PAX6 (paired box 6): Immunohistochemistry, Luciferase reporter assay, qRT-PCR, Western blot; PMID 23970099
- MYL9 (myosin light chain 9): Luciferase reporter assay (site AGAAGUGCGUGCCGAGCUGAGG, AGAAGUGCGUGCCGACGACUGG); PMID 27121304
- PTEN (phosphatase and tensin homolog): Luciferase reporter assay, Western blotting, qRT-PCR; PMID 34165162
- SYNE1 (spectrin repeat containing nuclear envelope protein 1): Luciferase reporter assay, Microarray, qRT-PCR, Western blotting (site GGGGGAACAAACAGACA); PMID 31712567
- ICAM1 (intercellular adhesion molecule 1): ELISA, Flow cytometry, Immunofluorescence, Luciferase reporter assay, qRT-PCR, Western blotting (site CTTCAGCCAAGAAACGCTGACA); PMID 33637123
- PRDM1 (PR/SET domain 1): Luciferase reporter assay, qRT-PCR, Western blot (site GUCACAGAAAUAAAAAACUGACU, UCUGUAACUUCCAAGACUGACAG); PMID 24438193
- TXNIP (thioredoxin interacting protein): Immunoprecipitaion (IP), Luciferase reporter assay, qRT-PCR, Western blotting; PMID 33481338
- SLC2A4 (solute carrier family 2 member 4): Flow, Immunoblot, Immunofluorescence, Immunohistochemistry, Immunoprecipitaion, In situ hybridization, Luciferase reporter assay, Northern blot, qRT-PCR; PMID 20080987
- NFAT5 (nuclear factor of activated T cells 5): Flow cytometry, Luciferase reporter assay, qRT-PCR, Western blotting (site CAGC); PMID 33373321
- INPP5B (inositol polyphosphate-5-phosphatase B): Luciferase reporter assay, Microarray, qRT-PCR, Western blotting (site CGGGAGAAAAAUCCACCAUAAUAAAACUGACA); PMID 31712567
- FABP7 (fatty acid binding protein 7): Luciferase reporter assay, Western blotting, qRT-PCR (site AAUGGUAUAUUGAUGAUACUGACA); PMID 35355424
- RHOB (ras homolog family member B): Luciferase reporter assay, Western blot (site GGGGAAGACAUUUGCAACUGACU); Luciferase reporter assay, Western blot; Luciferase reporter assay (site GGGGAAGACAUUUGC- -AACUGACU, GGGGAAGACAUUUGC- -AUGACUCU); Luciferase reporter assay, Western blot, Immunofluorescence, qRT-PCR, Other, microarray (site GGGGAAGACAUUUGCAACUGACU); PMID 19850724, 22080513, 27121304, 31712567
- STMN1 (stathmin 1): Luciferase reporter assay, qRT-PCR, Western blot (site TTTGTTCTGAGAACTGACT, TTTGTTCTGAG); Flow, Immunohistochemistry, Luciferase reporter assay, qRT-PCR, Western blot; Luciferase assay, QRTPCR, Western blot; PMID 18555017, 22470493, 23584479
- ABCB1 (ATP binding cassette subfamily B member 1): GFP reporter assay, qRT-PCR, Western blot; PMID 23925649
- ACVR2A (activin A receptor type 2A): Luciferase reporter assay, qRT-PCR, Immunoprecipitaion (IP) (site AAUGGAGUGUUUGAA-AACUGA CA//AAUGGAGUGUUUGAA-AACUGA CA); PMID 38851743
- FOXO1 (forkhead box O1): Flow, Immunocytochemistry, Luciferase reporter assay, qRT-PCR, Western blot; Luciferase reporter assay; PMID 22569260, 24324762
- IL6 (interleukin 6): Luciferase reporter assay (site UGUUCUCUACGAAGAACUGACA); Luciferase reporter assay, qrt-pcr, rna-seq; PMID 24084739, 32493731
- MEF2C (myocyte enhancer factor 2C): Luciferase reporter assay; Luciferase reporter assay, Immunofluorescence, qRT-PCR, Western blot, Other; PMID 18278031, 20029422
- NFIX (nuclear factor I X): Luciferase reporter assay (site GGUCUGUUUUGACAGAAACUGACA); PMID 19850724
- HDAC10 (histone deacetylase 10): Immunoprecipitaion (IP), Luciferase reporter assay, qRT-PCR, Western blotting; PMID 33481338

Weak evidence from HITS-CLIP, PMID 21572407 (1):
- TRPV2 (transient receptor potential cation channel subfamily V member 2)

Weak evidence from HITS-CLIP, PMID 23313552 (3):
- HEXIM1 (HEXIM P-TEFb complex subunit 1)
- PAX4 (paired box 4)
- ZNF460 (zinc finger protein 460)

Weak evidence from HITS-CLIP, PMID 23824327 (4):
CACNG8 GPATCH8 NMNAT2 RANGAP1

Weak evidence from HITS-CLIP, PMID 28735896 (1):
LGALS8

Weak evidence from Microarray, qRT-PCR, PMID 22815788 (6):
- CDS1 (CDP-diacylglycerol synthase 1)
- NAMPT (nicotinamide phosphoribosyltransferase)
- SECISBP2L (SECIS binding protein 2 like)
- SNX24 (sorting nexin 24)
- TWF1 (twinfilin actin binding protein 1)
- ZNF365 (zinc finger protein 365)

Weak evidence from Microarray, qRT-PCR, PMID 23757351 (1):
- SMARCD1 (SWI/SNF related BAF chromatin remodeling complex subunit D1)

Weak evidence from PAR-CLIP, PMID 20371350 (1):
- SINHCAF (SIN3-HDAC complex associated factor)

Weak evidence from PAR-CLIP, PMID 21572407 (2):
PDZD8 MSMO1

Weak evidence from PAR-CLIP, PMID 22012620 (3):
ARL8B, SEPTIN2, TMEM67

Weak evidence from PAR-CLIP, PMID 22100165 (2):
- BAG2 (BAG cochaperone 2)
- NSUN3 (NOP2/Sun RNA methyltransferase 3)

Weak evidence from PAR-CLIP, PMID 23446348 (5):
- C9orf40 (chromosome 9 open reading frame 40)
- CHMP2B (charged multivesicular body protein 2B)
- PHF19 (PHD finger protein 19)
- WASL (WASP like actin nucleation promoting factor)
- ZBTB18 (zinc finger and BTB domain containing 18)

Weak evidence from PAR-CLIP, PMID 23592263 (13):
RRAS2 F3 MDM2 LATS2 TMEM64 SLC7A5 RIF1 MTRF1L MKNK2 IL6ST TP53 NOVA2 SESN3

Weak evidence from PAR-CLIP, PMID 24398324 (1):
SPPL2A

Weak evidence from PAR-CLIP, PMID 26701625 (2):
POTEG POTEM

Weak evidence from PAR-CLIP, PMID 27292025 (3):
- PRRC2C (proline rich coiled-coil 2C)
- SLC12A7 (solute carrier family 12 member 7)
- SYNGR2 (synaptogyrin 2)
